Possible Homo sapiens genes, matched automatically to the figure's text: MAPK8, MAPK3, NFKB1, MAPK1, TNF, FASLG, MAPK12, MAPK14, MAPK9, MAPK10, MAPK11, MAPK13

Caption: Presentation of asbestos-induced effects. Schematic presentation of asbestos-induced effects, modified from Upadhyay and Kamp []. Mechanisms or cellular compartments affected by asbestos-exposure according to the pathway analysis are marked with black dots.
Paper: Pathways affected by asbestos exposure in normal and tumour tissue of lung cancer patients. Salla Ruosaari, et al. BMC Med Genomics. 2008;1:55-55. PMC2612681, F1
Pathway figure: Presentation of asbestos-induced effects
